Organism: Clostridium novyi (strain NT)

Sub-pathway: AMP from ADP
Step 1 of 1: Adenylate kinase, gene adk (NT01CX_1136), UniProt A0PXW7, EC 2.7.4.3
  AMP + ATP = 2 ADP [RHEA:12973]
  Location: Cytoplasm
  Function: Catalyzes the reversible transfer of the terminal phosphate group between ATP and AMP. Plays an important role in cellular energy homeostasis and in adenine nucleotide metabolism.
  Evidence for the pathway: by sequence model

Sub-pathway: AMP from adenine
Step 1 of 1: Adenine phosphoribosyltransferase, gene apt (NT01CX_1843), UniProt A0PZW4, EC 2.4.2.7
  AMP + diphosphate = 5-phospho-alpha-D-ribose 1-diphosphate + adenine [RHEA:16609]
  Location: Cytoplasm
  Function: Catalyzes a salvage reaction resulting in the formation of AMP, that is energically less costly than de novo synthesis.
  Evidence for the pathway: by sequence model

Pathway: AMP biosynthesis via salvage pathway (purine metabolism) in Clostridium novyi (strain NT).
